# meclinertant
Type: synthetic organic

Targets:
NTS1 receptor [NTSR1] (antagonist, selective; pIC50 7.5-8.2; human; PMID 9023294)
NTS1 receptor [NTSR1] (antagonist; pKi 8.4; human; PMID 11723247)
NTS1 receptor [Ntsr1] (antagonist; pKi 8.0-8.6; rat; PMID 7746272, 9632698)
NTS2 receptor [NTSR2] (agonist, full agonist; pKi 6.4; human; PMID 11723247)
NTS2 receptor [Ntsr2] (agonist, full agonist; pIC50 7.1; mouse; PMID 9480852)